Organism: Mycobacterium leprae (strain TN)

Sub-pathway: chorismate from D-erythrose 4-phosphate and phosphoenolpyruvate
Step 2 of 7: 3-dehydroquinate synthase, gene aroB (ML0518), UniProt Q9CCS4, EC 4.2.3.4
  7-phospho-2-dehydro-3-deoxy-D-arabino-heptonate = 3-dehydroquinate + phosphate [RHEA:21968]
  Cofactors: NAD(+), Co(2+), Zn(2+)
  Location: Cytoplasm
  Evidence for the pathway: by sequence model
Step 3 of 7: 3-dehydroquinate dehydratase, gene aroQ (ML0519), UniProt Q9CCS3, EC 4.2.1.10
  3-dehydroquinate = 3-dehydroshikimate + H2O [RHEA:21096]
  Function: Catalyzes a trans-dehydration via an enolate intermediate.
Step 5 of 7: Shikimate kinase, gene aroK (ML0517), UniProt Q9CCS5, EC 2.7.1.71
  shikimate + ATP = 3-phosphoshikimate + ADP + H(+) [RHEA:13121]
  Cofactors: Mg(2+)
  Location: Cytoplasm
  Function: Catalyzes the specific phosphorylation of the 3-hydroxyl group of shikimic acid using ATP as a cosubstrate.
  Evidence for the pathway: by sequence model
Step 6 of 7: 3-phosphoshikimate 1-carboxyvinyltransferase, gene aroA (ML0792), UniProt Q9CCI3, EC 2.5.1.19
  3-phosphoshikimate + phosphoenolpyruvate => 5-O-(1-carboxyvinyl)-3-phosphoshikimate + phosphate [RHEA:21256]
  Location: Cytoplasm
  Function: Catalyzes the transfer of the enolpyruvyl moiety of phosphoenolpyruvate (PEP) to the 5-hydroxyl of shikimate-3-phosphate (S3P) to produce enolpyruvyl shikimate-3-phosphate and inorganic phosphate.
  Evidence for the pathway: by sequence model
Step 7 of 7: Chorismate synthase, gene aroC (ML0516), UniProt Q9CCS6, EC 4.2.3.5
  5-O-(1-carboxyvinyl)-3-phosphoshikimate = chorismate + phosphate [RHEA:21020]
  Cofactors: FMNH2
  Function: Catalyzes the anti-1,4-elimination of the C-3 phosphate and the C-6 proR hydrogen from 5-enolpyruvylshikimate-3-phosphate (EPSP) to yield chorismate, which is the branch point compound that serves as the starting substrate for the three terminal pathways of aromatic amino acid biosynthesis. This reaction introduces a second double bond into the aromatic ring system.
  Evidence for the pathway: by sequence model

Pathway: chorismate biosynthesis (metabolic intermediate biosynthesis) in Mycobacterium leprae (strain TN).
